Organism: Homo sapiens
Type: transporter
Location: Membrane; Multi-pass membrane protein (Potential)
General function: Involved in nucleoside:sodium symporter activity
Specific function: Sodium-dependent, pyrimidine- and purine-selective. Involved in the homeostasis of endogenous nucleosides. Exhibits the transport characteristics of the nucleoside transport system cib or N3 subtype (N3/cib) (with marked transport of both thymidine and inosine). Employs a 2:1 sodium/nucleoside ratio. Also able to transport gemcitabine, 3'-azido-3'-deoxythymidine (AZT), ribavirin and 3-deazauridine
Domains: Gate (PF07670), Nucleos_tra2_C (PF07662), Nucleos_tra2_N (PF01773)

Associated metabolites:
Sodium; Thymidine; Ribavirin (PMID 20096989)

Pathways:
Azathioprine Action Pathway (SMP00427); Gemcitabine Action Pathway (SMP00446); Gemcitabine Metabolism Pathway (SMP00603); Mercaptopurine Action Pathway (SMP00428); Mercaptopurine Metabolism Pathway (SMP00609); Thioguanine Action Pathway (SMP00430)

Gene Ontology:
Component: cell part; membrane
Function: nucleoside:sodium symporter activity; nucleoside transmembrane transporter activity; nucleobase, nucleoside, nucleotide and nucleic acid transmembrane transporter activity; substrate-specific transmembrane transporter activity; transmembrane transporter activity; nucleoside binding; binding; transporter activity
Process: establishment of localization; transport

References:
PMID 14702039, PMID 15489334, PMID 15164053, PMID 11032837, PMID 15861042, PMID 16446384, PMID 17140564, PMID 15738947, PMID 17993510

Protein: Solute carrier family 28 member 3 (gene SLC28A3, UniProt Q9HAS3, HMDBP03808, locus 9q22.2); also called CNT 3, Concentrative Na(+)-nucleoside cotransporter 3, hCNT3